perfluorooctane sulfonic acid
organism not stated, Comparative Toxicogenomics Database, MeSH C076994

Perfluorooctane sulfonic acid results in decreased activity of protein:
- SLCO1C1 (PMID 38761188)
- TEK (PMID 21788198)

Perfluorooctane sulfonic acid results in decreased expression of:
- KDR (PMID 21788198)

Perfluorooctane sulfonic acid affects the expression of:
- PLAUR (PMID 21788198)

Interactions in context:
- perfluorooctane sulfonic acid binds to and results in decreased activity of AR protein (PMID 24055644)
- [Hydrocortisone co-treated with perfluorooctane sulfonic acid] affects the activity of NR3C1 protein (PMID 26599974)
- perfluorooctane sulfonic acid inhibits the reaction [SLCO1C1 protein results in increased uptake of Thyroxine] (PMID 38761188)

Effects on cell and tissue processes:
- perfluorooctane sulfonic acid results in increased cell death (PMID 26599974)
- [perfluorooctanoic acid co-treated with perfluorooctane sulfonic acid co-treated with perfluorodecanoic acid co-treated with perfluoro-n-nonanoic acid co-treated with perfluorohexanesulfonic acid co-treated with perfluoroundecanoic acid] results in decreased cell death (PMID 26599974)
